# hsa-miR-4458

Organism: Mus musculus
Source: miRTarBase
Content: experimentally tested microRNA to target interactions; genes are those of the organism named

Weak evidence from HITS-CLIP聽, PMID 24038734 (2):
Thbs1, Ankrd69
